iECs_1301: Murein Recycling
Organism: Escherichia coli O157:H7 str. Sakai
38 reactions and 29 genes.

reaction | equation | compartment | EC | gene rule | PMID
ALAALAD: D-alanine-D-alanine dipeptidase | D-Alanyl-D-alanine + H2O -> 2 D-Alanine | cytosol | 3.4.13.22 | ECs2092 | -
MDDEP2pp: Murein D,D-endopeptidase (murein3px4p) (periplasm) | H2O + Two disacharide linked murein units, tripeptide crosslinked tetrapeptide (A2pm->D-ala) (middle of chain) -> Two linked disacharide tetrapeptide and tripeptide murein units (uncrosslinked, middle of chain) | periplasm | - | ECs4061 or ECs3212 or ECs3021 | -
MLTGY2pp: Murein lytic transglycosylase (murein4p3p) (periplasm) | Two linked disacharide tetrapeptide and tripeptide murein units (uncrosslinked, middle of chain) -> N-Acetyl-D-glucosamine(anhydrous)N-Acetylmuramyl-tripeptide + N-Acetyl-D-glucosamine(anhydrous)N-Acetylmuramyl-tetrapeptide | periplasm | - | ECs1687 or ECs3424 or ECs3839 or ECs5350 or ECs3673 or ECs3558 | -
AGM3PApp: N-Acetyl-D-glucosamine(anhydrous)N-Acetylmuramyl-tripeptide amidase (periplasm) | N-Acetyl-D-glucosamine(anhydrous)N-Acetylmuramyl-tripeptide + H2O -> L-alanine-D-glutamate-meso-2,6-diaminoheptanedioate + N-Acetyl-D-glucosamine(anhydrous)N-Acetylmuramic acid | periplasm | - | ECs3306 or ECs3674 or ECs5145 | -
3PEPTabcpp: Tripeptide (LalaDgluMdap) transport via ABC system (periplasm) | L-alanine-D-glutamate-meso-2,6-diaminoheptanedioate [periplasm] + ATP [cytosol] + H2O [cytosol] -> L-alanine-D-glutamate-meso-2,6-diaminoheptanedioate [cytosol] + ADP [cytosol] + H+ [cytosol] + Phosphate [cytosol] | several | - | ECs1911 and ECs1744 and ECs1745 and ECs1746 and ECs1747 | -
LADGMDH: L-alanyl-gamma-D-glutamyl-meso-diaminopimelate hydrolase | L-alanine-D-glutamate-meso-2,6-diaminoheptanedioate + H2O -> Meso-2,6-Diaminoheptanedioate + L-alanine-D-glutamate | cytosol | - | ECs1905 | -
ALAGLUE: L-alanyl-gamma-glutamate epimerase | L-alanine-D-glutamate <-> L-alanine-L-glutamate | cytosol | 5.1.1.20 | ECs1904 | -
LALGP: L-alanyl-gamma-L-glutamate peptidase | L-alanine-L-glutamate + H2O -> L-Alanine + L-Glutamate | cytosol | 3.4.13.18 | ECs0264 | -
UM3PL: UDP-N-acetylmuramate:L-alanyl-gamma-D-glutamyl-meso-diaminopimelate ligase | L-alanine-D-glutamate-meso-2,6-diaminoheptanedioate + ATP + UDP-N-acetylmuramate -> ADP + H+ + Phosphate + UDP-N-acetylmuramoyl-L-alanyl-D-gamma-glutamyl-meso-2,6-diaminopimelate | cytosol | - | ECs5210 | -
AGMt2pp: GlcNAc-anhMurNAc transport in via proton symport (periplasm) | N-Acetyl-D-glucosamine(anhydrous)N-Acetylmuramic acid [periplasm] + H+ [periplasm] -> N-Acetyl-D-glucosamine(anhydrous)N-Acetylmuramic acid [cytosol] + H+ [cytosol] | several | - | ECs0487 | -
AGMH: N-Acetyl-D-glucosamine(anhydrous)N-Acetylmuramyl beta -1,4-N-acetylglucosaminidase | N-Acetyl-D-glucosamine(anhydrous)N-Acetylmuramic acid + H2O -> N-Acetyl-D-glucosamine + 1,6-anhydrous-N-Acetylmuramate | cytosol | - | ECs1485 | -
ACGAMK: N-acetylglucosamine kinase | N-Acetyl-D-glucosamine + ATP -> N-Acetyl-D-glucosamine 6-phosphate + ADP + H+ | cytosol | 2.7.1.59 | ECs1497 | -
ANHMK: 1,6-anhydrous-N-Acetylmuramate kinase | 1,6-anhydrous-N-Acetylmuramate + ATP + H2O -> N-acetylmuramate 6-phosphate + ADP + H+ | cytosol | - | ECs2349 | -
AGM3Pt2pp: GlcNAc-anhMurNAc tripeptide transport in via proton symport (periplasm) | N-Acetyl-D-glucosamine(anhydrous)N-Acetylmuramyl-tripeptide [periplasm] + H+ [periplasm] -> N-Acetyl-D-glucosamine(anhydrous)N-Acetylmuramyl-tripeptide [cytosol] + H+ [cytosol] | several | - | ECs0487 | -
AGM3PA: N-Acetyl-D-glucosamine(anhydrous)N-Acetylmuramyl-tripeptide amidase | N-Acetyl-D-glucosamine(anhydrous)N-Acetylmuramyl-tripeptide + H2O -> L-alanine-D-glutamate-meso-2,6-diaminoheptanedioate + N-Acetyl-D-glucosamine(anhydrous)N-Acetylmuramic acid | cytosol | - | ECs0114 | -
AGM3PH: N-Acetyl-D-glucosamine(anhydrous)N-Acetylmuramyl-tripeptide beta -1,4-N-acetylglucosaminidase | N-Acetyl-D-glucosamine(anhydrous)N-Acetylmuramyl-tripeptide + H2O -> N-Acetyl-D-glucosamine + 1,6-anhydrous-N-Acetylmuramyl-tripeptide | cytosol | - | ECs1485 | -
AM3PA: Anhydrous-N-Acetylmuramyl-tripeptide amidase | 1,6-anhydrous-N-Acetylmuramyl-tripeptide + H2O -> L-alanine-D-glutamate-meso-2,6-diaminoheptanedioate + 1,6-anhydrous-N-Acetylmuramate | cytosol | - | ECs0114 | -
AGM4PApp: N-Acetyl-D-glucosamine(anhydrous)N-Acetylmuramyl-tetrapeptide amidase (periplasm) | N-Acetyl-D-glucosamine(anhydrous)N-Acetylmuramyl-tetrapeptide + H2O -> L-alanine-D-glutamate-meso-2,6-diaminoheptanedioate-D-alanine + N-Acetyl-D-glucosamine(anhydrous)N-Acetylmuramic acid | periplasm | - | ECs3306 or ECs3674 or ECs5145 | -
4PCPpp: Tetrapeptide L,D-carboxypeptidase (periplasm) | L-alanine-D-glutamate-meso-2,6-diaminoheptanedioate-D-alanine + H2O -> L-alanine-D-glutamate-meso-2,6-diaminoheptanedioate + D-Alanine | periplasm | - | - | -
4PEPTabcpp: Tetrapeptide (LalaDgluMdapDala) transport via ABC system (periplasm) | L-alanine-D-glutamate-meso-2,6-diaminoheptanedioate-D-alanine [periplasm] + ATP [cytosol] + H2O [cytosol] -> L-alanine-D-glutamate-meso-2,6-diaminoheptanedioate-D-alanine [cytosol] + ADP [cytosol] + H+ [cytosol] + Phosphate [cytosol] | several | - | ECs1743 and ECs1744 and ECs1745 and ECs1746 and ECs1747 | -
4PCP: Tetrapeptide L,D-carboxypeptidase | L-alanine-D-glutamate-meso-2,6-diaminoheptanedioate-D-alanine + H2O -> L-alanine-D-glutamate-meso-2,6-diaminoheptanedioate + D-Alanine | cytosol | - | ECs1688 | -
UM4PL: UDP-N-acetylmuramate:L-alanyl-gamma-D-glutamyl-meso-diaminopimelate-D-alanine ligase | L-alanine-D-glutamate-meso-2,6-diaminoheptanedioate-D-alanine + ATP + UDP-N-acetylmuramate -> ADP + H+ + Phosphate + UDP-N-acetylmuramoyl-L-alanyl-D-gamma-glutamyl-meso-2,6-diaminopimelate-D-alanine | cytosol | - | ECs5210 | -
UM4PCP: UDP-N-acetylmuramoyl-L-alanyl-D-gamma-glutamyl-meso-2,6-diaminopimelate-D-alanine L,D-carboxypeptidase | H2O + UDP-N-acetylmuramoyl-L-alanyl-D-gamma-glutamyl-meso-2,6-diaminopimelate-D-alanine -> D-Alanine + UDP-N-acetylmuramoyl-L-alanyl-D-gamma-glutamyl-meso-2,6-diaminopimelate | cytosol | - | ECs1688 | -
AGM4PCPpp: N-Acetyl-D-glucosamine(anhydrous)N-Acetylmuramyl-tetrapeptide L,D-carboxypeptidase (periplasmic) | N-Acetyl-D-glucosamine(anhydrous)N-Acetylmuramyl-tetrapeptide + H2O -> D-Alanine + N-Acetyl-D-glucosamine(anhydrous)N-Acetylmuramyl-tripeptide | periplasm | - | - | -
AGM4Pt2pp: GlcNAc-anhMurNAc tetrapeptide transport in via proton symport (periplasm) | N-Acetyl-D-glucosamine(anhydrous)N-Acetylmuramyl-tetrapeptide [periplasm] + H+ [periplasm] -> N-Acetyl-D-glucosamine(anhydrous)N-Acetylmuramyl-tetrapeptide [cytosol] + H+ [cytosol] | several | - | ECs0487 | -
AGM4PA: N-Acetyl-D-glucosamine(anhydrous)N-Acetylmuramyl-tetrapeptide amidase | N-Acetyl-D-glucosamine(anhydrous)N-Acetylmuramyl-tetrapeptide + H2O -> L-alanine-D-glutamate-meso-2,6-diaminoheptanedioate-D-alanine + N-Acetyl-D-glucosamine(anhydrous)N-Acetylmuramic acid | cytosol | - | ECs0114 | -
AGM4PCP: N-Acetyl-D-glucosamine(anhydrous)N-Acetylmuramyl-tetrapeptide L,D-carboxypeptidase | N-Acetyl-D-glucosamine(anhydrous)N-Acetylmuramyl-tetrapeptide + H2O -> D-Alanine + N-Acetyl-D-glucosamine(anhydrous)N-Acetylmuramyl-tripeptide | cytosol | - | ECs1688 | -
AGM4PH: N-Acetyl-D-glucosamine(anhydrous)N-Acetylmuramyl-tetrapeptide beta -1,4-N-acetylglucosaminidase | N-Acetyl-D-glucosamine(anhydrous)N-Acetylmuramyl-tetrapeptide + H2O -> N-Acetyl-D-glucosamine + 1,6-anhydrous-N-Acetylmuramyl-tetrapeptide | cytosol | - | ECs1485 | -
AM4PA: Anhydrous-N-Acetylmuramyl-tetrapeptide amidase | 1,6-anhydrous-N-Acetylmuramyl-tetrapeptide + H2O -> L-alanine-D-glutamate-meso-2,6-diaminoheptanedioate-D-alanine + 1,6-anhydrous-N-Acetylmuramate | cytosol | - | ECs0114 | -
AM4PCP: Anhydrous-N-Acetylmuramyl-tetrapeptide L,D-carboxypeptidase | 1,6-anhydrous-N-Acetylmuramyl-tetrapeptide + H2O -> D-Alanine + 1,6-anhydrous-N-Acetylmuramyl-tripeptide | cytosol | - | ECs1688 | -
MDDEP3pp: Murein D,D-endopeptidase (murein5px4p) (periplasm) | H2O + Two disacharide linked murein units, pentapeptide crosslinked tetrapeptide (A2pm->D-ala) (middle of chain) -> Two linked disacharide pentapeptide and tetrapeptide murein units (uncrosslinked, middle of chain) | periplasm | - | ECs4061 or ECs3212 or ECs3021 | -
MDDEP4pp: Murein D,D-endopeptidase (murein4px4px4p) (periplasm) | H2O + Three disacharide linked murein units (tetrapeptide crosslinked tetrapeptide (A2pm->D-ala) & tetrapeptide corsslinked tetrapeptide (A2pm->D-ala)) (middle of chain) -> Three disacharide linked murein units (tetrapeptide crosslinked tetrapeptide (A2pm->D-ala), one uncrosslinked tetrapaptide) (middle of chain) | periplasm | - | ECs4061 or ECs3212 or ECs3021 | -
MLTGY4pp: Murein lytic transglycosylase (murein4px4p4p) (periplasm) | Three disacharide linked murein units (tetrapeptide crosslinked tetrapeptide (A2pm->D-ala), one uncrosslinked tetrapaptide) (middle of chain) -> N-Acetyl-D-glucosamine(anhydrous)N-Acetylmuramyl-tetrapeptide + Two disacharide linked murein units, tetrapeptide corsslinked tetrapeptide (A2pm->D-ala) (middle of chain) | periplasm | - | ECs3558 or ECs1687 or ECs3839 or ECs3424 or ECs5350 or ECs3673 | -
MDDEP1pp: Murein D,D-endopeptidase (murein4px4p) (periplasm) | H2O + Two disacharide linked murein units, tetrapeptide corsslinked tetrapeptide (A2pm->D-ala) (middle of chain) -> Two linked disacharide tetrapeptide murein units (uncrosslinked, middle of chain) | periplasm | - | ECs4061 or ECs3212 or ECs3021 | -
MLTGY1pp: Murein lytic transglycosylase (murein4p4p) (periplasm) | Two linked disacharide tetrapeptide murein units (uncrosslinked, middle of chain) -> 2 N-Acetyl-D-glucosamine(anhydrous)N-Acetylmuramyl-tetrapeptide | periplasm | - | ECs3424 or ECs3839 or ECs5350 or ECs3673 or ECs3558 or ECs1687 | -
MLDEP1pp: Murein L,D-endopeptidase (murein3px3p) (periplasm) | H2O + Two disacharide linked murein units, tripeptide crosslinked tripeptide (A2pm->A2pm) (middle of chain) -> Two linked disacharide tripeptide murein units (uncrosslinked, middle of chain) | periplasm | - | - | -
MLTGY3pp: Murein lytic transglycosylase (murein3p3p) (periplasm) | Two linked disacharide tripeptide murein units (uncrosslinked, middle of chain) -> 2 N-Acetyl-D-glucosamine(anhydrous)N-Acetylmuramyl-tripeptide | periplasm | - | ECs1687 or ECs3839 or ECs3424 or ECs5350 or ECs3673 or ECs3558 | -
MLDEP2pp: Murein L,D-endopeptidase (murein5px3p) (periplasm) | H2O + Two disacharide linked murein units, pentapeptide corsslinked tripeptide (A2pm->A2pm) (middle of chain) -> Two linked disacharide pentapeptide and tripeptide murein units (uncrosslinked, middle of chain) | periplasm | - | - | -

Genes: ECs1911, ECs1744, ECs1745, ECs1746, ECs1747, ECs1688, ECs1743, ECs1497, ECs1904, ECs0114, ECs3306, ECs3674, ECs5145, ECs1485, ECs0487, ECs2349, ECs2092, ECs1905, ECs0264, ECs4061, ECs3212, ECs3021, ECs3424, ECs3839, ECs5350, ECs3673, ECs3558, ECs1687, ECs5210